Automatic matches of the figure's words to Homo sapiens gene names (unchecked): IL1B, TLR4, NLRP3, IL16

Caption: NLRP3 inflammasome activation pathway. Signal 1 (priming) involves the activation of the TLR4 receptors found on microglia through numerous stimuli that include Aβ1–42 and LPS. This results in the translocation of NF‐кB from the cytosol to the nucleus, which increases the transcription of NLRP3 and pro‐IL‐β. Following “priming,” the microglia need an additional stimulation from Signal 2 (activation). In this diagram, the efflux of K+ triggers the activation of the cascade that brings the NLRP3, ASC, and pro‐caspase 1 proteins together to form the NLRP3 inflammasome. This activates caspase 1, which cleaves IL‐1β and triggers pyroptosis resulting in cell death. The mature IL‐1β when released onto the surrounding cells exacerbates neuroinflammation and synaptic loss
Paper: Microglial inflammation and phagocytosis in Alzheimer's disease: Potential therapeutic targets. Sohaib Nizami, et al. Br J Pharmacol. 2019 Sep;176(18):3515-3532. PMC6715590, Figure 1
Pathway figure: NLRP3 inflammasome activation pathway
